# ArgR regulon

Organism: Thermotoga maritima MSB8
Source: RegPrecise 3
Regulator type: Transcription factor
Regulation mode: repressor
Size: 7 genes in 2 operons
Method: comparative genomics reconstruction; positions are relative to the first gene's start codon

Regulated operons:
- argG-argH-argC-argJ-argB-argD. Site: ATAATTATGCTATCAAGAA at -37 (score 6.7). Genes: argG (TM1780): Argininosuccinate synthase (EC 6.3.4.5); argH (TM1781): Argininosuccinate lyase (EC 4.3.2.1); argC (TM1782): N-acetyl-gamma-glutamyl-phosphate reductase (EC 1.2.1.38); argJ (TM1783): Glutamate N-acetyltransferase (EC 2.3.1.35) / N-acetylglutamate synthase (EC 2.3.1.1); argB (TM1784): Acetylglutamate kinase (EC 2.7.2.8); argD (TM1785): Acetylornithine aminotransferase (EC 2.6.1.11).
- argR. Site: ATATTTATGCTATATATAT at -60 (score 6.7). Genes: argR (TM0371): Arginine biosynthesis transcription regulator ArgR, ArgR family.

Biological process: Arginine biosynthesis
Effector: Arginine
Regulator family: ArgR
Regulator locus tag: TM0371
Regulog: ArgR - Thermotogales
